Relations of Homo sapiens CRYGS in Comparative Toxicogenomics Database, through Pathway Commons
Pathway Commons computed the links between genes from records about chemicals. Many just mean that two genes share a chemical or a treatment in the cited papers.

CRYGS has its expression controlled by TP53 [PMID 15016801].
CRYGS is affected by 4,4'-sulfonyldiphenol [PMID 31601247]; 5-fluorouracil; acrylamide [PMID 32763439]; aflatoxin B1 [PMID 27153756]; all-trans-retinoic acid [PMID 33167477]; butanal [PMID 26079696]; cisplatin [PMID 27392435]; copper(II) sulfate [PMID 19549813]; methyl methanesulfonate [PMID 23649840]; quercetin [PMID 21632981]; sodium arsenite [PMID 34032870]; trichostatin A [PMID 24935251]; valproic acid [PMID 24935251, 27188386].